Future Perspectives of Therapeutic, Diagnostic and Prognostic Aptamers in Eye Pathological Angiogenesis
Future Perspectives of Therapeutic, Diagnostic and Prognostic Aptamers in Eye Pathological Angiogenesis. Emilio Iturriaga-Goyon, et al. Cells. 2021 Jun;10(6):1455. PMC8227682, F1

Future perspectives in eye pathological angiogenesis using intravitreal targeted therapy. Schematic retinal flat mount showing neovascularization on the superficial vascular plexus. Intravitreal eye injection is the therapy currently used as a treatment for proliferative diabetic retinopathy, retinopathy of prematurity, age-related macular degeneration and retinal vein occlusion. The treatments currently used focus on blocking the VEGF signaling pathway, and although it has beneficial results in patients, complications occur while inhibiting normal functions. Thus, researchers are looking for specific molecules that are not constitutively expressed that unbalance ocular homeostasis. G-quadruplex aptamers have many advantages compared to immunological therapy, such as lower molecular weight, controllable post-production modifications, non-toxic and non-immunogenic, with lower costs of production. Created with BioRender.com.
